Tet3 (MGI:MGI:2446229)
Organism: Mus musculus
Type: Gene Ontology causal activity model

Annotated activities:
- Tet3 has DNA 5-methylcytosine dioxygenase activity [PMID 20639862, PMID 23690950]
- Tet3 acts causally upstream of or within positive regulation of gene expression via chromosomal CpG island demethylation [PMID 20639862, PMID 23690950]
- Tet3 has protein binding; input Cxxc4 [PMID 23690950]
Other statements:
- Tet3 (located in female pronucleus) [PMID 21321204]
- Tet3 (located in nucleus) [PMID 23690950]